SPE4 (SGD:S000004136)
GO-CAM causal activity model. Organism: Saccharomyces cerevisiae S288C.

Annotated activities:
- SPE4 acts in spermine biosynthetic process [PMID 9573363]
- SPE4 has spermine synthase activity [PMID 9573363]
Other statements:
- SPE4 (located in cytoplasm) [PMID 14562095]